Schematic diagram illustrates the multifaceted role of the redox-sensitive GSK3B in podocyte injury upon type 2 diabetic insult and the protective effect of targeting GSK3B
The redox-sensitive GSK3β is a key regulator of glomerular podocyte injury in type 2 diabetic kidney disease. Mengxuan Chen, et al. Redox Biol. 2024 Jun;72(NA). PMC10979123, F7

A schematic diagram illustrates the multifaceted role of the redox-sensitive GSK3β in podocyte injury upon type 2 diabetic insult and the protective effect of targeting GSK3β.GSK3β is predominantly expressed in glomeruli and highly enriched in glomerular podocytes. The present study demonstrated that GSK3β is hyperactive in podocytes in type 2 diabetic kidney disease, recapitulated in vitro by a type 2 diabetic milieu consisting of high ambient insulin and glucose as well as microinflammation resembled by a low-level inflammatory background of TNF-α and IL-6. As a redox-sensitive kinase, GSK3β hyperactivity in podocytes may be primarily caused by diabetes-associated oxidative stress. Subsequently, GSK3β hyperactivity diminishes Nrf2 nuclear accumulation in podocytes, and thereby mitigates the expression of a number of enzymatic antioxidants, including HO-1 and NQO1, resulting in overproduction of reactive oxygen species (ROS), more specifically H2O2. This will further promote GSK3β hyperactivity and thus form a vicious cycle. Meanwhile, augmented oxidative stress will cause DNA damage and protein tyrosine nitration and thereby activate the cellular senescence signaling and worsen podocyte senescence, though GSK3β per se has been shown to directly drive podocyte senescence signaling. On the other side, as a key transducer of the insulin signaling pathway, GSK3β is able to regulate IRS-1 phosphorylation at Serine 332, which negatively regulates IRS-1 activity. GSK3β hyperactivity causes IRS-1 hyperphosphorylation and thereby de-sensitizes insulin signaling, resulting in reduced inhibitory inhibition of GSK3β and another vicious cycle of GSK3β hyperactivity. De-sensitized insulin signaling also affects the translocation of GLUT4 to the plasma membrane and glucose uptake in podocytes, leading to glucose metabolic reprogramming. All the above pathogenic pathways are involved in diabetic podocyte injury in type 2 diabetes and could be intercepted by genetic targeting of GSK3β via RNAi or pharmacological targeting via using small molecule inhibitors, such as tideglusib (TDG). Abbreviations: ARE, antioxidant responsive element; GSVs, GLUT storage vesicles

Text mining of the figure suggests these Homo sapiens genes: IRS1, IL6, TNF, NQO1, IGFBP3
